Organism: Homo sapiens

Steps, following the curated links (steps without a link are placed after those that make their inputs):

Step 1. PTPN18 binds ERBB2:EGFR heterodimers
PTPN18 protein tyrosine phosphatase (BDP1) binds ERBB2, activated in response to EGF stimulation, via PEST and catalytic domains of PTPN18 (Wang et al. 2014).
Reaction: PTPN18 [cytosol] + Phosphorylated ERBB2:EGFR heterodimers [plasma membrane] => Phosphorylated ERBB2:EGFR heterodimers:PTPN18 [plasma membrane]
Where:
  Phosphorylated ERBB2:EGFR heterodimers = any of EGF:p-6Y-EGFR:p-6Y,Y1112-ERBB2, EGF:p-6Y-EGFR:p-7Y,Y1112-ERBB2
  EGF:p-6Y-EGFR:p-6Y,Y1112-ERBB2 = complex of EGF:p-6Y-EGFR, p-6Y,Y1112-ERBB2
  EGF:p-6Y-EGFR = complex of p-6Y-EGFR, EGF
  p-6Y-EGFR: with O4'-phospho-L-tyrosine at 1016, O4'-phospho-L-tyrosine at 1069, O4'-phospho-L-tyrosine at 1092, O4'-phospho-L-tyrosine at 1110, O4'-phospho-L-tyrosine at 1172, O4'-phospho-L-tyrosine at 1197
  p-6Y,Y1112-ERBB2: with O4'-phospho-L-tyrosine at 1023, O4'-phospho-L-tyrosine at 1112, O4'-phospho-L-tyrosine at 1139, O4'-phospho-L-tyrosine at 1196, O4'-phospho-L-tyrosine at 1221, O4'-phospho-L-tyrosine at 1222, O4'-phospho-L-tyrosine at 1248
  EGF:p-6Y-EGFR:p-7Y,Y1112-ERBB2 = complex of EGF:p-6Y-EGFR, p-7Y,Y1112-ERBB2
  p-7Y,Y1112-ERBB2: with O4'-phospho-L-tyrosine at 1023, O4'-phospho-L-tyrosine at 1112, O4'-phospho-L-tyrosine at 1139, O4'-phospho-L-tyrosine at 1196, O4'-phospho-L-tyrosine at 1221, O4'-phospho-L-tyrosine at 1222, O4'-phospho-L-tyrosine at 1248, O4'-phospho-L-tyrosine at 877
  Phosphorylated ERBB2:EGFR heterodimers:PTPN18 = complex of PTPN18, Phosphorylated ERBB2:EGFR heterodimers
References, PMID: 25081058
Follows, from another pathway: Trans-autophosphorylation of p-Y877-ERBB2 heterodimers; Trans-autophosphorylation of ERBB2 heterodimers
Leads to: step 2

Step 2. PTPN18 dephosphorylates ERBB2 at Y1196, Y1112 and Y1248
Protein tyrosine kinase PTPN18 dephosphorylates ERBB2, activated in response to EGF stimulation (Gensler et al. 2004), at tyrosine residues Y1196, Y1112 and Y1248 (Wang et al. 2014). PTPN18 does not dephosphorylate activated EGFR. Dephosphorylation of ERBB2 tyrosines Y1196 and Y1248 attenuates downstream activation of PI3K/AKT and RAS signaling. Dephosphorylation of Y1112 interferes with the recruitment of CBL E3 ubiquitin ligase to activated ERBB2 and CBL-mediated lysosomal route of ERBB2 down-regulation. When phosphorylated by an unknown serine/threonine kinase in an AKT-dependent manner on serine residues S419 and S423, PTPN18 recruits beta-TRCP ubiquitin ligase complex to ERBB2, thus promoting proteasome-dependent ERBB2 degradation (Wang et al. 2014).
Reaction: Phosphorylated ERBB2:EGFR heterodimers:PTPN18 [plasma membrane] + 3 H2O [cytosol] => Phosphorylated ERBB2(dephosphorylated at Y1196,Y1112 and Y1248):EGFR heterodimers:PTPN18 [plasma membrane] + 3 Pi [cytosol]
Enzyme or catalyst: Phosphorylated ERBB2:EGFR heterodimers:PTPN18 [plasma membrane], protein tyrosine phosphatase activity (active unit: PTPN18) (EC 3.1.3.48)
Where:
  Phosphorylated ERBB2(dephosphorylated at Y1196,Y1112 and Y1248):EGFR heterodimers:PTPN18 = complex of Phosphorylated ERBB2(dephosphorylated at Y1196,Y1112 and Y1248):EGFR heterodimers, PTPN18
  Phosphorylated ERBB2(dephosphorylated at Y1196,Y1112 and Y1248):EGFR heterodimers = any of EGF:p-6Y-EGFR:p-Y1023,Y1139,Y1221,Y1222-ERBB2, EGF:p-6Y-EGFR:p-Y877,Y1023,Y1139,Y1221,Y1222-ERBB2
  EGF:p-6Y-EGFR:p-Y1023,Y1139,Y1221,Y1222-ERBB2 = complex of EGF:p-6Y-EGFR, p-Y1023,Y1139,Y1221,Y1222-ERBB2
  p-Y1023,Y1139,Y1221,Y1222-ERBB2: with O4'-phospho-L-tyrosine at 1023, O4'-phospho-L-tyrosine at 1139, O4'-phospho-L-tyrosine at 1221, O4'-phospho-L-tyrosine at 1222
  EGF:p-6Y-EGFR:p-Y877,Y1023,Y1139,Y1221,Y1222-ERBB2 = complex of EGF:p-6Y-EGFR, p-Y877,Y1023,Y1139,Y1221,Y1222-ERBB2
  p-Y877,Y1023,Y1139,Y1221,Y1222-ERBB2: with O4'-phospho-L-tyrosine at 877, O4'-phospho-L-tyrosine at 1023, O4'-phospho-L-tyrosine at 1139, O4'-phospho-L-tyrosine at 1221, O4'-phospho-L-tyrosine at 1222
References, PMID: 25081058, 14660651

Step 3. CUL5 mediates ubiquitination of ERBB2
E3 ubiquitin ligase Cullin-5 (CUL5) is recruited to the ERBB2 site at the plasma membrane and ubiquitinates ERBB2 in an HSP90-dependent way, targeting it for degradation. Ubiquitination of ERBB2 by CUL5 appears to be independent of CUL5 adaptor proteins ElonginB and ElonginC.
Reaction: ERBB2:ERBIN:HSP90:CDC37 [plasma membrane] + ubiquitin [cytosol] => Ub-ERBB2:ERBIN:HSP90:CDC37 [plasma membrane]
Enzyme or catalyst: CUL5 [cytosol], ubiquitin-protein transferase activity (EC 6.3.2.19)
Where:
  ERBB2:ERBIN:HSP90:CDC37 = complex of HSP90, ErbB2, CDC37 homodimer, ERBIN
  HSP90 = complex of 2 HSP90AA1(2-732)
  CDC37 homodimer = complex of 2 CDC37
  ubiquitin = any of RPS27A(1-76), UBA52(1-76), UBB(1-76), UBB(77-152), UBB(153-228), UBC(1-76), UBC(77-152), UBC(153-228), UBC(229-304), UBC(305-380), UBC(381-456), UBC(457-532), UBC(533-608), UBC(609-684)
  Ub-ERBB2:ERBIN:HSP90:CDC37 = complex of HSP90, ErbB2, CDC37 homodimer, ERBIN, ubiquitin
References, PMID: 19933325

Step 4. MATK (CSK homologous kinase) binds phosphorylated ERBB2
MATK (also known as CHK or CSK homologous kinase) binds to ERBB2 through phosphorylated tyrosine residue Y1253 in the C-tail of ERBB2 and, through an unknown mechanism, inhibits ERBB2 downstream signaling.
Reaction: MATK [cytosol] + p-ERBB2 heterodimers [plasma membrane] => p-ERBB2 heterodimers:MATK [plasma membrane]
Where:
  p-ERBB2 heterodimers = any of p-6Y-ERBB2 heterodimers, Autophosphorylated p-Y877-ERBB2 heterodimers
  p-6Y-ERBB2 heterodimers = any of EGF:p-6Y-EGFR:p-6Y,Y1112-ERBB2, NRG1/2:p-10Y-ERBB3:p-Y-ERBB2, NRGs/EGFLs:p-ERBB4:p-6Y-ERBB2
  NRG1/2:p-10Y-ERBB3:p-Y-ERBB2 = complex of p-Y-ERBB2, NRG1/2:p-10Y-ERBB3
  p-Y-ERBB2: with O4'-phospho-L-tyrosine
  NRG1/2:p-10Y-ERBB3 = complex of NRG1/2, p-ERBB3
  NRG1/2 = any of NRG2, NRG1
  NRG1 = any of NRG1, NRG1-10
  p-ERBB3: with O4'-phospho-L-tyrosine at 1328, O4'-phospho-L-tyrosine at 1054, O4'-phospho-L-tyrosine at 1197, O4'-phospho-L-tyrosine at 1199, O4'-phospho-L-tyrosine at 1222, O4'-phospho-L-tyrosine at 1224, O4'-phospho-L-tyrosine at 1260, O4'-phospho-L-tyrosine at 1262, O4'-phospho-L-tyrosine at 1276, O4'-phospho-L-tyrosine at 1289
  NRGs/EGFLs:p-ERBB4:p-6Y-ERBB2 = any of NRGs/EGFLs:p-ERBB4cyt2:p-6Y-ERBB2, NRGs/EGFLs:p-ERBB4cyt1:p-6Y-ERBB2
  NRGs/EGFLs:p-ERBB4cyt2:p-6Y-ERBB2 = complex of NRGs/EGF-like ligands:p-ERBB4cyt2, p-6Y-ERBB2
  NRGs/EGF-like ligands:p-ERBB4cyt2 = complex of p-Y1172,Y1226-ERBB4 JM-A CYT-2 isoform, NRGs/EGF-like ligands
  p-Y1172,Y1226-ERBB4 JM-A CYT-2 isoform: with O4'-phospho-L-tyrosine at 1172, O4'-phospho-L-tyrosine at 1226
  NRGs/EGF-like ligands = any of EGF-like growth factors, NRG1/2/3/4
  EGF-like growth factors = any of BTC(32-111), EREG(63-108), HBEGF(63-148)
  NRG1/2/3/4 = any of NRG1, NRG4, NRG2, NRG3
  p-6Y-ERBB2: with O4'-phospho-L-tyrosine at 1023, O4'-phospho-L-tyrosine at 1139, O4'-phospho-L-tyrosine at 1196, O4'-phospho-L-tyrosine at 1221, O4'-phospho-L-tyrosine at 1222, O4'-phospho-L-tyrosine at 1248
  NRGs/EGFLs:p-ERBB4cyt1:p-6Y-ERBB2 = complex of NRGs/EGF-like ligands:p-ERBB4cyt1, p-6Y-ERBB2
  NRGs/EGF-like ligands:p-ERBB4cyt1 = complex of p-ERBB4cyt1, NRGs/EGF-like ligands
  p-ERBB4cyt1 = any of p-ERBB4 JM-A CYT-1, p-ERBB4 JM-B CYT-1
  p-ERBB4 JM-A CYT-1: with O4'-phospho-L-tyrosine at 1056, O4'-phospho-L-tyrosine at 1188, O4'-phospho-L-tyrosine at 1242
  p-ERBB4 JM-B CYT-1: with O4'-phospho-L-tyrosine at 1046, O4'-phospho-L-tyrosine at 1178, O4'-phospho-L-tyrosine at 1232
  Autophosphorylated p-Y877-ERBB2 heterodimers = any of EGF:p-6Y-EGFR:p-7Y,Y1112-ERBB2, NRG1/2:p-10Y-ERBB3:p-Y,877-ERBB2, NRGs/EGFLs:p-ERBB4:p-7Y-ERBB2
  NRG1/2:p-10Y-ERBB3:p-Y,877-ERBB2 = complex of NRG1/2:p-10Y-ERBB3, p-Y,Y877-ERBB2
  p-Y,Y877-ERBB2: with O4'-phospho-L-tyrosine, O4'-phospho-L-tyrosine at 877
  NRGs/EGFLs:p-ERBB4:p-7Y-ERBB2 = any of NRGs/EGFLs:p-ERBB4cyt1:p-7Y-ERBB2, NRGs/EGFLs:p-ERBB4cyt2:p-7Y-ERBB2
  NRGs/EGFLs:p-ERBB4cyt1:p-7Y-ERBB2 = complex of NRGs/EGF-like ligands:p-ERBB4cyt1, p-7Y-ERBB2
  p-7Y-ERBB2: with O4'-phospho-L-tyrosine at 1023, O4'-phospho-L-tyrosine at 1139, O4'-phospho-L-tyrosine at 1196, O4'-phospho-L-tyrosine at 1221, O4'-phospho-L-tyrosine at 1222, O4'-phospho-L-tyrosine at 1248, O4'-phospho-L-tyrosine at 877
  NRGs/EGFLs:p-ERBB4cyt2:p-7Y-ERBB2 = complex of NRGs/EGF-like ligands:p-ERBB4cyt2, p-7Y-ERBB2
  p-ERBB2 heterodimers:MATK = complex of MATK, p-ERBB2 heterodimers
References, PMID: 9461599
Follows, from another pathway: Trans-autophosphorylation of p-Y877-ERBB2 heterodimers; Trans-autophosphorylation of ERBB2 heterodimers

Step 5. PTPN12 dephosphorylates ERBB2 on tyrosine Y1248
PTPN12 protein tyrosine phosphatase dephosphorylates activated ERBB2 at tyrosine residue Y1248 and activated EGFR at tyrosine residue Y1148 (Y1148 corresponds to Y1172 of the nascent EGFR, with 24 amino acid signal peptide at the N-terminus). PTPN12-mediated dephosphorylation of ERBB2 attenuates downstream RAS activation, as Y1248 is involved in SHC1 recruitment. Similar to Y1148 of EGFR, Y1248 of ERBB2 is part of the NPXY motif that is, when phosphorylated on the tyrosine residue, recognized by the N-terminal phosphotyrosine interaction domain (PID) of SHC1 (Batzer et al. 1995, Songyang et al. 1995). SHC1 itself could be a target for PTPN12. PTPN12 function is frequently lost in triple negative breast cancer (Sun et al. 2011).
Reaction: p-ERBB2 heterodimers [plasma membrane] + H2O [cytosol] => Pi [cytosol] + Phosphorylated ERBB2 heterodimers [plasma membrane]
Enzyme or catalyst: PTPN12 [cytosol], protein tyrosine phosphatase activity (active unit: PTPN12) (EC 3.1.3.48)
Where:
  Phosphorylated ERBB2 heterodimers = any of Phosphorylated p-Y1023,Y1139,Y1196,Y1221,Y1222-ERBB2 heterodimers, Phosphorylated p-Y877,Y1023,Y1139,Y1196,Y1221,Y1222-ERBB2 heterodimers
  Phosphorylated p-Y1023,Y1139,Y1196,Y1221,Y1222-ERBB2 heterodimers = any of EGF:p-Y992,Y1045,Y1068,Y1086,Y1173-EGFR:p-Y1023,Y1139,Y1196,Y1221,Y1222-ERBB2, NRG1/2:p-10Y-ERBB3:p-Y-ERBB2, NRGs/EGFLs:p-ERBB4:p-Y1023,Y1139,Y1196,Y1221,Y1222-ERBB2
  EGF:p-Y992,Y1045,Y1068,Y1086,Y1173-EGFR:p-Y1023,Y1139,Y1196,Y1221,Y1222-ERBB2 = complex of EGF:p-Y992,Y1045,Y1068,Y1086,Y1173-EGFR, p-Y1023,Y1139,Y1196,Y1221,Y1222-ERBB2
  EGF:p-Y992,Y1045,Y1068,Y1086,Y1173-EGFR = complex of EGF, p-Y992,Y1045,Y1068,Y1086,Y1173-EGFR
  p-Y992,Y1045,Y1068,Y1086,Y1173-EGFR: with O4'-phospho-L-tyrosine at 1016, O4'-phospho-L-tyrosine at 1069, O4'-phospho-L-tyrosine at 1092, O4'-phospho-L-tyrosine at 1110, O4'-phospho-L-tyrosine at 1197
  p-Y1023,Y1139,Y1196,Y1221,Y1222-ERBB2: with O4'-phospho-L-tyrosine at 1023, O4'-phospho-L-tyrosine at 1139, O4'-phospho-L-tyrosine at 1196, O4'-phospho-L-tyrosine at 1221, O4'-phospho-L-tyrosine at 1222
  NRGs/EGFLs:p-ERBB4:p-Y1023,Y1139,Y1196,Y1221,Y1222-ERBB2 = any of NRGs/EGFLs:p-ERBB4cyt1:p-Y1023,Y1139,Y1196,Y1221,Y1222-ERBB2, NRGs/EGFLs:p-ERBB4cyt2:p-Y1023,Y1139,Y1196,Y1221,Y1222-ERBB2
  NRGs/EGFLs:p-ERBB4cyt1:p-Y1023,Y1139,Y1196,Y1221,Y1222-ERBB2 = complex of NRGs/EGF-like ligands:p-ERBB4cyt1, p-Y1023,Y1139,Y1196,Y1221,Y1222-ERBB2
  NRGs/EGFLs:p-ERBB4cyt2:p-Y1023,Y1139,Y1196,Y1221,Y1222-ERBB2 = complex of NRGs/EGF-like ligands:p-ERBB4cyt2, p-Y1023,Y1139,Y1196,Y1221,Y1222-ERBB2
  Phosphorylated p-Y877,Y1023,Y1139,Y1196,Y1221,Y1222-ERBB2 heterodimers = any of EGF:p-Y992,Y1045,Y1068,Y1086,Y1173-EGFR:p-Y877,Y1023,Y1139,Y1196,Y1221,Y1222-ERBB2, NRG1/2:p-10Y-ERBB3:p-Y,877-ERBB2, NRGs/EGFLs:p-ERBB4:p-Y877,Y1023,Y1139,Y1196,Y1221,Y1222-ERBB2
  EGF:p-Y992,Y1045,Y1068,Y1086,Y1173-EGFR:p-Y877,Y1023,Y1139,Y1196,Y1221,Y1222-ERBB2 = complex of p-Y877,Y1023,Y1139,Y1196,Y1221,Y1222-ERBB2, EGF:p-Y992,Y1045,Y1068,Y1086,Y1173-EGFR
  p-Y877,Y1023,Y1139,Y1196,Y1221,Y1222-ERBB2: with O4'-phospho-L-tyrosine at 1023, O4'-phospho-L-tyrosine at 1139, O4'-phospho-L-tyrosine at 1196, O4'-phospho-L-tyrosine at 1221, O4'-phospho-L-tyrosine at 1222, O4'-phospho-L-tyrosine at 877
  NRGs/EGFLs:p-ERBB4:p-Y877,Y1023,Y1139,Y1196,Y1221,Y1222-ERBB2 = any of NRGs/EGFLs:p-ERBB4cyt1:p-Y877,Y1023,Y1139,Y1196,Y1221,Y1222-ERBB2, NRGs/EGFLs:p-ERBB4cyt2:p-Y877,Y1023,Y1139,Y1196,Y1221,Y1222-ERBB2
  NRGs/EGFLs:p-ERBB4cyt1:p-Y877,Y1023,Y1139,Y1196,Y1221,Y1222-ERBB2 = complex of p-Y877,Y1023,Y1139,Y1196,Y1221,Y1222-ERBB2, NRGs/EGF-like ligands:p-ERBB4cyt1
  NRGs/EGFLs:p-ERBB4cyt2:p-Y877,Y1023,Y1139,Y1196,Y1221,Y1222-ERBB2 = complex of p-Y877,Y1023,Y1139,Y1196,Y1221,Y1222-ERBB2, NRGs/EGF-like ligands:p-ERBB4cyt2
References, PMID: 7542744, 21376233, 7541030
Follows, from another pathway: Trans-autophosphorylation of p-Y877-ERBB2 heterodimers; Trans-autophosphorylation of ERBB2 heterodimers

Step 6. CHIP (STUB1) mediates ubiquitination of ERBB2
E3 ubiquitin ligase CHIP (STUB1) mediates ERBB2 ubiquitination by associating with the ERBB2 indirectly, through the chaperone protein HSP90. CHIP (STUB1) ubiquitinates both ERBB2 and HSP90, leading to their proteasome-dependent degradation. Ubiquitination of ERBB2 by CHIP (STUB1) is independent of ERBB2 activation.
Reaction: ERBB2:ERBIN:HSP90:CDC37 [plasma membrane] + 2 ubiquitin [cytosol] => Ub-ERBB2:ERBIN:Ub-HSP90:CDC37 [plasma membrane]
Enzyme or catalyst: STUB1 [cytosol], ubiquitin-protein transferase activity (EC 6.3.2.19)
Where:
  Ub-ERBB2:ERBIN:Ub-HSP90:CDC37 = complex of HSP90, ErbB2, CDC37 homodimer, ERBIN, 2 ubiquitin
References, PMID: 12239347

Genes (sub-pathways included) (29): AKT1, AKT2, AKT3, BTC, CDC37, CUL5, EGF, EGFR, ERBB2, ERBB3, ERBB4, ERBIN, EREG, HBEGF, HSP90AA1, MATK, NRG1, NRG2, NRG3, NRG4, PTPN12, PTPN18, RNF41, RPS27A, STUB1, UBA52, UBB, UBC, USP8

These steps make up the pathway: Downregulation of ERBB2 signaling
Reactome R-HSA-8863795

Part of: Signaling by ERBB2
Sub-pathways:
- Downregulation of ERBB2:ERBB3 signaling

Signaling by ERBB2 can be downregulated by ubiquitination and subsequent proteasome-dependent degradation of ERBB2 or activated ERBB2 heterodimers. In addition, protein tyrosine phosphatases that dephosphorylate tyrosine residues in the C-terminus of ERBB2 prevent the recruitment of adapter proteins involved in signal transduction, thus attenuating ERBB2 signaling.
STUB1 (CHIP) and CUL5 are E3 ubiquitin ligases that can target non-activated ERBB2 for proteasome-dependent degradation (Xu et al. 2002, Ehrlich et al. 2009). RNF41 (NRDP1) is an E3 ubiquitin ligase that targets ERBB3 and activated heterodimers of ERBB2 and ERBB3 for proteasome-dependent degradation by ubiquitinating ERBB3 (Cao et al. 2007).
Two protein tyrosine phosphatases of the PEST family, PTPN12 and PTPN18, dephosphorylate tyrosine residues in the C-terminus of ERBB2, thus preventing signal transduction to RAS and PI3K effectors (Sun et al. 2011, Wang et al. 2014).
References, PMID: 25081058, 21376233, 19933325, 17210635, 12239347